Mechanisms and roles of bile acids (BAs) in intestinal barrier maintenance and immune regulation
The gut microbiota and its metabolites: novel therapeutic targets for inflammatory bowel disease. Xingyu Shen, et al. Front Immunol. 2025 Nov 24;16(NA). PMC12682805, F2

Mechanisms and roles of bile acids (BAs) in intestinal barrier maintenance and immune regulation. BAs activate Takeda G protein-coupled receptor 5 (TGR5) to attenuate the decrease in transepithelial electrical resistance (TEER) and upregulate tight junction proteins (TJPs). Chenodeoxycholic acid (CDCA) binds to the farnesoid X receptor (FXR), inhibiting the myosin light-chain kinase (MLCK) pathway, thereby preventing a reduction in TEER and increasing TJP expression. Upon binding to TGR5, BAs trigger the TGR5-cyclic adenosine monophosphate (cAMP)–protein kinase A (PKA) signaling pathway to suppress NLRP3 inflammasome formation, thereby reducing interleukin-1β (IL-1β) secretion. FXR activation inhibits the production of proinflammatory factors (such as IL-6, IL-1β, and tumor necrosis factor-α [TNF-α]) mediated by the nuclear factor kappa-B (NF-κB) pathway. BAs induce an anti-inflammatory phenotype in macrophages, thereby modulating immune responses
